Curated chemical-gene interactions, Comparative Toxicogenomics Database
Organism: Mus musculus

The compound results in increased expression of protein:
- Hmox1 (PMID 17363558)

The compound results in increased activity of protein:
- Nqo1 (PMID 18838692)

Interactions in context:
- the compound inhibits the reaction [Lipopolysaccharides results in increased activity of NOS2 protein] (PMID 18838692)

Compound: 2-cyano-3,12-dioxoolean-1,9-dien-28-oic acid (MeSH C116817)
